Organism: Homo sapiens

Regulation collected from pathway and interaction resources:
SRC (Proto-oncogene tyrosine-protein kinase Src) activates [this gene product] [HPRD, InnateDB, PhosphoPoint, PhosphoSite, SIGNOR, iPTMnet, phosphoELM; PMID 15342783, 17537734, 12269817, 16921170]
CDX1 (Homeobox protein CDX-1) induces transcription of [this gene product] [GEREDB, SIGNOR; PMID 19371634]
CDX2 (Homeobox protein CDX-2) induces transcription of [this gene product] [SIGNOR; PMID 19371634]
ELK1 (ETS domain-containing protein Elk-1) regulates transcription of [this gene product] [DoRothEA-reviews, DoRothEA confidence A; PMID 19687146]
Phosphorylation at Tyr46 by SRC [PhosphoSite]
Phosphorylation at Tyr60 by SRC [HPRD, KEA, PhosphoSite, SIGNOR, phosphoELM; PMID 15342783]
Phosphorylation at Tyr64 by SRC [PhosphoSite]
Phosphorylation at Tyr81 by SRC [HPRD, KEA, PhosphoSite, SIGNOR; PMID 15342783]
Phosphorylation at Tyr256 by SRC [HPRD, KEA, PhosphoSite, SIGNOR; PMID 15342783]
Binding partners, no direction known: JAK3 [HPRD, InnateDB, NetPath, SPIKE; PMID 17537734, 1557373]; PLCG1 [HINT, HPRD, IntAct; PMID 16921170, 17229814, 12937273]; TEX11 [HPRD, SPIKE; PMID 16189514, 16713569]; [this gene product] [HINT, IntAct; PMID 17606613, 19491107]

Intercellular roles and location: intracellular
NetPath pathways: Interleukin-2 (IL-2)

Target: VIL1
Identifier: P09327
Protein name: Villin-1